Gene set: ROWAN_35S-PAP1-D2/D1_LEAVES_GH-EMPERATURE_LOW-LIGHT_DN
Species: Arabidopsis thaliana
Database: PlantGSEA
Description: Down-regulated-in expression of anthocyanin and flavonol biosynthetic genes in 35S:PAP1 (ratio day 2/day 1) and control leaves of Arabidopsis thaliana Columbia in response to gh-emperature low-light (HTLL; days 2 and 7) conditions and after return to initial low-temperature highlight. (LTHL) conditions (days 1 and 8). (Table 2 PubmedID:19192188)
Collection: Literature

Genes (11):
AT4G14090 AT5MAT CHIL DFR F3H GSTF5 PAL1 SAG12 TT4 TT7 UGT84A2
